Straboviridae dCTP pyrophosphatase
KEGG ortholog K21503
EC: 3.6.1.12

[Functional classification]
KEGG Orthology (KO) > Brite Hierarchies > Viral protein families > Viral proteins
Enzymes > 3. Hydrolases > 3.6  Acting on acid anhydrides > 3.6.1  In phosphorus-containing anhydrides > 3.6.1.12  dCTP diphosphatase
Viral proteins > dsDNA viruses (phages) > Escherichia phage

[References]
Petrov VM et al. Genomes of the T4-related bacteriophages as windows on microbial genome evolution. Virol J 7:292 (2010) PMID:21029436
